RHEA:25108: pyridoxal kinase

Enzyme classification: EC 2.7.1.35, pyridoxal kinase
Equation: pyridoxine + ATP = pyridoxine 5'-phosphate + ADP + H(+)
Left side:
- pyridoxine: CHEBI:16709; formula C8H11NO3, charge 0; SMILES Cc1ncc(CO)c(CO)c1O
- ATP [ATP(4−)]: CHEBI:30616; formula C10H12N5O13P3, charge -4; SMILES Nc1ncnc2c1ncn2[C@@H]1O[C@H](COP(=O)([O-])OP(=O)([O-])OP(=O)([O-])[O-])[C@@H](O)[C@H]1O
Right side:
- pyridoxine 5'-phosphate [pyridoxine 5'-phosphate(2−)]: CHEBI:58589; formula C8H10NO6P, charge -2; SMILES Cc1ncc(COP(=O)([O-])[O-])c(CO)c1O
- ADP [ADP(3−)]: CHEBI:456216; formula C10H12N5O10P2, charge -3; SMILES Nc1ncnc2c1ncn2[C@@H]1O[C@H](COP(=O)([O-])OP(=O)([O-])[O-])[C@@H](O)[C@H]1O
- H(+) [hydron]: CHEBI:15378; formula H, charge 1; SMILES [H+]
Reaction SMILES (left to right): CC1=C(O)C(CO)=C(CO)C=N1.NC1=NC=NC2=C1N=CN2[C@@H]1O[C@H](COP(=O)([O-])OP(=O)([O-])OP(=O)([O-])[O-])[C@@H](O)[C@H]1O>>CC1=C(O)C(CO)=C(COP(=O)([O-])[O-])C=N1.NC1=NC=NC2=C1N=CN2[C@@H]1O[C@H](COP(=O)([O-])OP(=O)([O-])[O-])[C@@H](O)[C@H]1O.[H+]
Status: approved, chemically balanced.
Cross-references: EcoCyc PNKIN-RXN; MetaCyc PNKIN-RXN; Reactome R-HSA-964962.2; KEGG R01909

Enzymes curated in Swiss-Prot (42 proteins, 42 organisms):
- Escherichia coli (strain K12): pdxK, Pyridoxine/pyridoxal/pyridoxamine kinase (P40191; experimental; PMID:15249053, PMID:9537380)
- Bombyx mori (Silk moth): Pdxk, Pyridoxal kinase (Q1PCB1; physiological direction left-to-right; by similarity)
- Bordetella avium (strain 197N): pdxK, Pyridoxine/pyridoxal/pyridoxamine kinase (Q2L1P5; by sequence model)
- Bordetella bronchiseptica (strain ATCC BAA-588 / NCTC 13252 / RB50) (Alcaligenes bronchisepticus): pdxK, Pyridoxine/pyridoxal/pyridoxamine kinase (Q7WII1; by sequence model)
- Bordetella parapertussis (strain 12822 / ATCC BAA-587 / NCTC 13253): pdxK, Pyridoxine/pyridoxal/pyridoxamine kinase (Q7W6K7; by sequence model)
- Bordetella pertussis (strain Tohama I / ATCC BAA-589 / NCTC 13251): pdxK, Pyridoxine/pyridoxal/pyridoxamine kinase (Q7VYK4; by sequence model)
- Bos taurus (Bovine): PDXK, Pyridoxal kinase (Q0II59; physiological direction left-to-right; by similarity)
- Cupriavidus metallidurans (strain ATCC 43123 / DSM 2839 / NBRC 102507 / CH34) (Ralstonia metallidurans): pdxK, Pyridoxine/pyridoxal/pyridoxamine kinase (Q1LFU5; by sequence model)
- Escherichia coli (strain 55989 / EAEC): pdxK, Pyridoxine/pyridoxal/pyridoxamine kinase (B7LCG3; by sequence model)
- Escherichia coli (strain ATCC 8739 / DSM 1576 / NBRC 3972 / NCIMB 8545 / WDCM 00012 / Crooks): pdxK, Pyridoxine/pyridoxal/pyridoxamine kinase (B1IX53; by sequence model)
- Escherichia coli (strain K12 / DH10B): pdxK, Pyridoxine/pyridoxal/pyridoxamine kinase (B1XA89; by sequence model)
- Escherichia coli (strain K12 / MC4100 / BW2952): pdxK, Pyridoxine/pyridoxal/pyridoxamine kinase (C4ZVU9; by sequence model)
- Escherichia coli (strain SE11): pdxK, Pyridoxine/pyridoxal/pyridoxamine kinase (B6I4Z5; by sequence model)
- Escherichia coli (strain SMS-3-5 / SECEC): pdxK, Pyridoxine/pyridoxal/pyridoxamine kinase (B1LML3; by sequence model)
- Escherichia coli (strain UTI89 / UPEC): pdxK, Pyridoxine/pyridoxal/pyridoxamine kinase (Q1R8V2; by sequence model)
- Escherichia coli O127:H6 (strain E2348/69 / EPEC): pdxK, Pyridoxine/pyridoxal/pyridoxamine kinase (B7UGB9; by sequence model)
- Escherichia coli O139:H28 (strain E24377A / ETEC): pdxK, Pyridoxine/pyridoxal/pyridoxamine kinase (A7ZPL9; by sequence model)
- Escherichia coli O157:H7: pdxK, Pyridoxine/pyridoxal/pyridoxamine kinase (Q8XBL0; by sequence model)
- Escherichia coli O157:H7 (strain EC4115 / EHEC): pdxK, Pyridoxine/pyridoxal/pyridoxamine kinase (B5YZW5; by sequence model)
- Escherichia coli O17:K52:H18 (strain UMN026 / ExPEC): pdxK, Pyridoxine/pyridoxal/pyridoxamine kinase (B7N609; by sequence model)
- Escherichia coli O1:K1 / APEC: pdxK, Pyridoxine/pyridoxal/pyridoxamine kinase (A1ADT5; by sequence model)
- Escherichia coli O45:K1 (strain S88 / ExPEC): pdxK, Pyridoxine/pyridoxal/pyridoxamine kinase (B7MHS2; by sequence model)
- Escherichia coli O6:H1 (strain CFT073 / ATCC 700928 / UPEC): pdxK, Pyridoxine/pyridoxal/pyridoxamine kinase (Q8FFB5; by sequence model)
- Escherichia coli O6:K15:H31 (strain 536 / UPEC): pdxK, Pyridoxine/pyridoxal/pyridoxamine kinase (Q0TF48; by sequence model)
- Escherichia coli O7:K1 (strain IAI39 / ExPEC): pdxK, Pyridoxine/pyridoxal/pyridoxamine kinase (B7NPV5; by sequence model)
- Escherichia coli O8 (strain IAI1): pdxK, Pyridoxine/pyridoxal/pyridoxamine kinase (B7M6S8; by sequence model)
- Escherichia coli O81 (strain ED1a): pdxK, Pyridoxine/pyridoxal/pyridoxamine kinase (B7MY71; by sequence model)
- Escherichia coli O9:H4 (strain HS): pdxK, Pyridoxine/pyridoxal/pyridoxamine kinase (A8A2R4; by sequence model)
- Escherichia fergusonii (strain ATCC 35469 / DSM 13698 / CCUG 18766 / IAM 14443 / JCM 21226 / LMG 7866 / NBRC 102419 / NCTC 12128 / CDC 0568-73): pdxK, Pyridoxine/pyridoxal/pyridoxamine kinase (B7LL66; by sequence model)
- Homo sapiens (Human): PDXK, Pyridoxal kinase (O00764; physiological direction left-to-right; curator inference; PMID:17766369)
- Mus musculus (Mouse): Pdxk, Pyridoxal kinase (Q8K183; physiological direction left-to-right; by similarity)
- Ovis aries (Sheep): PDXK, Pyridoxal kinase (P82197; physiological direction left-to-right; by similarity)
- Rattus norvegicus (Rat): Pdxk, Pyridoxal kinase (O35331; physiological direction left-to-right; by similarity)
- Salmonella choleraesuis (strain SC-B67): pdxK, Pyridoxine/pyridoxal/pyridoxamine kinase (Q57LS3; by sequence model)
- Salmonella paratyphi A (strain ATCC 9150 / SARB42): pdxK, Pyridoxine/pyridoxal/pyridoxamine kinase (Q5PNC8; by sequence model)
- Salmonella typhi: pdxK, Pyridoxine/pyridoxal/pyridoxamine kinase (Q8Z4W1; by sequence model)
- Salmonella typhimurium (strain LT2 / SGSC1412 / ATCC 700720): pdxK, Pyridoxine/pyridoxal/pyridoxamine kinase (P40192; by sequence model)
- Shigella boydii serotype 18 (strain CDC 3083-94 / BS512): pdxK, Pyridoxine/pyridoxal/pyridoxamine kinase (B2TX08; by sequence model)
- Shigella dysenteriae serotype 1 (strain Sd197): pdxK, Pyridoxine/pyridoxal/pyridoxamine kinase (Q32DD5; by sequence model)
- Shigella flexneri: pdxK, Pyridoxine/pyridoxal/pyridoxamine kinase (Q83K78; by sequence model)
- Shigella sonnei (strain Ss046): pdxK, Pyridoxine/pyridoxal/pyridoxamine kinase (Q3YZC3; by sequence model)
- Sus scrofa (Pig): PDXK, Pyridoxal kinase (O46560; physiological direction left-to-right; by similarity)

Literature: PMID:15249053, PMID:9537380, PMID:13773826
